hsa-miR-519a-5p
Homo sapiens, miRTarBase

Content: experimentally tested microRNA to target interactions; genes are those of the organism named

Weak evidence from HITS-CLIP, PMID 19536157 (5):
- PPP1R3E (protein phosphatase 1 regulatory subunit 3E)
- RANBP6 (RAN binding protein 6)
- MTHFD1L (methylenetetrahydrofolate dehydrogenase (NADP+ dependent) 1 like)
- MTF1 (metal regulatory transcription factor 1)
- C10orf105 (chromosome 10 open reading frame 105)

Weak evidence from HITS-CLIP, PMID 23313552 (3):
ATP11A, HOOK3, RABGEF1

Weak evidence from HITS-CLIP, PMID 23824327 (8):
- SV2C (synaptic vesicle glycoprotein 2C)
- ADH5 (alcohol dehydrogenase 5 (class III), chi polypeptide)
- TNFAIP3 (TNF alpha induced protein 3)
- ULBP3 (UL16 binding protein 3)
- DYRK4 (dual specificity tyrosine phosphorylation regulated kinase 4)
- TAOK1 (TAO kinase 1)
- SLC35G1 (solute carrier family 35 member G1)
- TAS2R30 (taste 2 receptor member 30)

Weak evidence from HITS-CLIP, PMID 27418678 (2):
- NFATC3 (nuclear factor of activated T cells 3)
- ATP5PB (ATP synthase peripheral stalk-membrane subunit b)

Weak evidence from PAR-CLIP, PMID 20371350 (9):
AURKA, GRPEL2, GTPBP3, RPL41, SLC31A1, TAF7, TEF, TOB2, USP45

Weak evidence from PAR-CLIP, PMID 21572407 (7):
- PMAIP1 (phorbol-12-myristate-13-acetate-induced protein 1)
- H3-5 (H3.5 histone)
- TJAP1 (tight junction associated protein 1)
- BEND4 (BEN domain containing 4)
- PPP1R12A (protein phosphatase 1 regulatory subunit 12A)
- CCNG1 (cyclin G1)
- CBX4 (chromobox 4)

Weak evidence from PAR-CLIP, PMID 22012620 (4):
- PCSK1 (proprotein convertase subtilisin/kexin type 1)
- ZNF566 (zinc finger protein 566)
- EIF4H (eukaryotic translation initiation factor 4H)
- HEPHL1 (hephaestin like 1)

Weak evidence from PAR-CLIP, PMID 22100165 (6):
FOXO1 HPS4 KDM5A NDUFV3 TMEM245 TRPV2

Weak evidence from PAR-CLIP, PMID 23446348 (8):
AMD1 CDC5L CYGB H3-3B MRPL51 MSANTD4 PPP2CA RPRD2

Weak evidence from PAR-CLIP, PMID 23592263 (1):
TERF2IP

Weak evidence from PAR-CLIP, PMID 24398324 (1):
- NRAS (NRAS proto-oncogene, GTPase)

Weak evidence from PAR-CLIP, PMID 26701625 (4):
NCAN, ACACA, ACTG1, GATAD2A

Weak evidence from PAR-CLIP, PMID 27292025 (3):
OCLN RPL13A CALM1
